Membrane-associated protein UidC (uidC, b1615, UniProt Q47706)

Organism: Escherichia coli K-12 MG1655
General function: ion transport
Specific function: Enhances the activity of the UidB (GusB) glucuronide transporter, on its own however it has no transport activity. Glucuronide transport does not occur in strain K12 due to a variant at position 100 of the UidB (GusB, AC P0CE44, AC P0CE45) protein.

Pathways
hexuronide and hexuronate degradation (PW000834)

Gene Ontology
Function: carbohydrate transport; cell outer membrane; ion transport; pore complex; porin activity